VDAC2 (Homo sapiens): relations recorded in PhosphoSitePlus

VDAC2 has its phosphorylation controlled by AKT1 [PMID 24522204].